SNRNP40: innate immunity interactions
Curated in InnateDB. Organism: Homo sapiens.

SUZ12 physically associates with SNRNP40 (physical association). anti bait coimmunoprecipitation, epithelial cell, prostate gland, PMID 24457600